SAM-Chlorobi regulon
Prosthecochloris vibrioformis DSM 265, RegPrecise 3

Biological process: Methionine metabolism
Regulator family: RF01724
Regulog: SAM-Chlorobi - Chlorobiales
Regulator type: RNA regulatory element
Size: 2 genes in 1 operons
Method: comparative genomics reconstruction; positions are relative to the first gene's start codon

Regulated operons:
- metK-achY. Element: AGCATCACCATTATC... at -190 (score 88). Genes: metK (Cvib_1121): S-adenosylmethionine synthetase (EC 2.5.1.6); achY (Cvib_1122): Adenosylhomocysteinase (EC 3.3.1.1).
